Regulated entity: MAPK12
Type: protein
Organism: Homo sapiens
Identifier: P53778
Protein name: Mitogen-activated protein kinase 12

Curated causal relations that act on it:
TNFRSF17 (Tumor necrosis factor receptor superfamily member 17) up-regulates MAPK12 (indirect).
  Evidence (PMID 10903733; Homo sapiens): Overexpression of bcma activates the p38 mapk

TRIM27 (Zinc finger protein RFP) up-regulates MAPK12 (indirect).
  Evidence (PMID 12807881; Homo sapiens, kidney): We found rfp-mediated activation of both exogenous and endogenous forms of the other stress-activated mapk, p38.

MAP2K3 (Dual specificity mitogen-activated protein kinase kinase 3) up-regulates MAPK12 by phosphorylation.
  Evidence (PMID 11062067; Homo sapiens): Mkk3, mkk4 and mkk6 all show a strong preference for phosphorylation of the tyrosine residue of the thr-gly-tyr motifs in their known substrates sapk2a/p38, sapk3/p38 gamma and sapk4/p38 delta. we therefore examined the phosphorylation of sapk2a/p38, sapk3/p38? And sapk4/p38? By mkk3, mkk4 and mkk6, which are all known to be capable of activating these enzymes in vitro.

MAP2K6 (Dual specificity mitogen-activated protein kinase kinase 6) up-regulates MAPK12 by phosphorylation at Tyr185 (ADSEMTGyVVTRWYR), Thr183 (RQADSEMtGYVVTRW).
  Evidence (PMID 19230643; Homo sapiens): Mapkk6 was shown to phosphorylate and specifically activate the p38/mpk2 sub of the mitogen-activated protein kinase superfamily . the p38 mapkinasekinasemkk6 is identified as a common activator of p38 alpha, p38 beta 2, and p38 gamma mapkinaseisoforms . p38mapks are activated by dual phosphorylation on a t-x-y motif in the activation loop through the action of map kinase kinases

SNTB1 (Beta-1-syntrophin) down-regulates MAPK12.
  Evidence (PMID 29681515; Mus musculus, satellite cell, skeletal muscle): [...] suggesting that, during an asymmetric cell division, p38gamma localization would be basally restricted by the DGC complex via its interaction with beta-1-syntrophin.

SNTB1 (Beta-1-syntrophin) down-regulates MAPK12 by binding.
  Evidence (PMID 29681515; Mus musculus, satellite cell, skeletal muscle): Basal localization of the p38g/p-Carm1 complex in muscle stem cells occurs via binding to the dystrophin-glycoprotein complex (DGC) through b1-syntrophin. In dystrophin-deficient muscle stem cells undergoing asymmetric division, p38g/b1-syntrophin interactions are abrogated, resulting in enhanced Carm1 phosphorylation

PPM1D (Protein phosphatase 1D) down-regulates MAPK12 by dephosphorylation at Thr183 (RQADSEMtGYVVTRW).
  Evidence (PMID 15870257; Homo sapiens): Ppm1d selectively inhibits p38 activation by dephosphorylating thr 180.